role of ran in mitotic spindle regulation

Organism: Homo sapiens
Source: BioCarta (as imported by the Pathway Interaction Database) ranmspathway

Outcomes:
- mitotic spindle organization: activators (+): NuMA/Tpx2/Hklp2
- mitotic spindle organization: activators (+): Aurora A (AURKA) {active}

Steps (the source gives no order; links and order are inferred where one step's product is used by another):

Step 1
Reaction: Ran/GDP [cytoplasm] -> Ran/GTP [nucleus]
Catalysed by: RCC1 [nucleus]
Where:
  Ran/GDP = complex of Ran, guanosine diphosphate
  Ran/GTP = complex of Ran, gtp
Next: step 3, step 2

Step 2
Reaction: Ran/GTP [nucleus] -> Ran/GDP [cytoplasm]
Catalysed by: RanGAP/RanBP1/RanBP2
Where:
  RanGAP/RanBP1/RanBP2 = complex of RanBP1, NUP358 (RANBP2), RanGAP (RANGAP1)
Next: step 1

Step 3: Complex assembly
Reaction: Importin-alpha/Importin-beta/NuMA/Tpx2 [cytoplasm] -> NuMA/Tpx2 [nucleus] + Importin-alpha/Importin-beta [cytoplasm]
Catalysed by: Ran/GTP [nucleus]
Where:
  Importin-alpha/Importin-beta/NuMA/Tpx2 = complex of Importin-alpha (KPNA2), Tpx2, NUMA (NUMA1), Importin-beta (KPNB1)
  NuMA/Tpx2 = complex of Tpx2, NUMA (NUMA1)
  Importin-alpha/Importin-beta = complex of Importin-alpha (KPNA2), Importin-beta (KPNB1)
Next: step 4

Step 4: Complex assembly
Reaction: NuMA/Tpx2 + Hklp2 (KIF15) -> NuMA/Tpx2/Hklp2
Takes place in: nucleus
Where:
  NuMA/Tpx2/Hklp2 = complex of Hklp2 (KIF15), Tpx2, NUMA (NUMA1)
Next: step 5, mitotic spindle organization

Step 5
Reaction: Aurora A (AURKA) -> Aurora A (AURKA) {active}
Takes place in: nucleus
Catalysed by: NuMA/Tpx2/Hklp2
Next: mitotic spindle organization

Genes (11): AURKA, KIF15, KPNA2, KPNB1, NUMA1, RAN, RANBP1, RANBP2, RANGAP1, RCC1, TPX2